Reaction: guanosine 5'-monophosphate phosphohydrolase
KEGG reaction R01227

[Equation]
GMP + H2O <=> Guanosine + Orthophosphate

[Compounds]
  H2O (C00001, H2O)
  Orthophosphate (C00009, H3PO4)
  GMP (C00144, C10H14N5O8P)
  Guanosine (C00387, C10H13N5O5)

[Substrate-product pairs]
  GMP / Guanosine (RC00017)

[Pathways]
  Purine metabolism (map00230)
  Metabolic pathways (map01100)
  Nucleotide metabolism (map01232)

[Modules]
  Guanine ribonucleotide degradation, GMP => Urate (M00959)

[Enzymes]
  5'-nucleotidase (EC 3.1.3.5)
  (EC 3.1.3.-)

[Orthologs]
  5'-nucleotidase (K01081): human NT5C1B-RDH14, NT5C3B, NT5C2, NT5DC4, NT5C, NT5E, NT5C3A, NT5M, NT5C1A, NT5C1B
  5'-nucleotidase (nagD, K02566): E. coli umpH
  5'/3'-nucleotidase (surE, K03787): Arabidopsis AT1G72880, AT4G14930; E. coli umpG
  2',3'-cyclic-nucleotide 2'-phosphodiesterase / 3'-nucleotidase / 5'-nucleotidase (yfkN, K08693)
  5'-nucleotidase / UDP-sugar diphosphatase (ushA, K11751): E. coli ushA
  5'-nucleotidase (NT5E, CD73, K19970): human NT5E
  GMP/IMP 5'-nucleotidase (yrfG, K20881): E. coli yrfG

[Cross-references]
  RHEA: 27717
